Methylglyoxal degradation in Shewanella denitrificans (strain OS217 / ATCC BAA-1090 / DSM 15013)

Class: Secondary metabolite metabolism

Sub-pathway: (R)-lactate from methylglyoxal
Step 2 of 2: Hydroxyacylglutathione hydrolase, gene gloB (Sden_2021), UniProt Q12MM2, EC 3.1.2.6
  an S-(2-hydroxyacyl)glutathione + H2O = a 2-hydroxy carboxylate + glutathione + H(+) [RHEA:21864]
  Cofactors: Zn(2+)
  Evidence for the pathway: by sequence model
